A KEGG ortholog group

## Functional classification
* KEGG Orthology (KO) > Brite Hierarchies > Protein families: genetic information processing > Membrane trafficking
* Membrane trafficking > Endoplasmic reticulum (ER) - Golgi transport > Others > YIPF proteins

The ortholog described above: protein YIPF6
KEGG ortholog K22943
Symbol: YIPF6

## Genes in model organisms
* Homo sapiens (human): YIPF6
* Mus musculus (house mouse): Yipf6
* Drosophila melanogaster (fruit fly): CG3652
* Caenorhabditis elegans (nematode): W02D9.2
* Saccharomyces cerevisiae (budding yeast): YIP4
* Arabidopsis thaliana (thale cress): AT2G18840, AT4G30260
* Rattus norvegicus (rat): Yipf6
* Danio rerio (zebrafish): yipf6
* Schizosaccharomyces pombe (fission yeast): SPOM_SPAC644.13C
* Oryza sativa japonica (Japanese rice): 4325047, 4338906

## Cross-references
* TC: 9.B.135

## References
* Soonthornsit J et al. YIPF1, YIPF2, and YIPF6 are medial-/trans-Golgi and trans-Golgi network-localized Yip domain family proteins, which play a role in the Golgi reassembly and glycan  synthesis. Exp Cell Res 353:100-108 (2017) doi:10.1016/j.yexcr.2017.03.011
